o-diquinones biosynthesis

1 reaction in ModelSEED biochemistry, ordered through shared intermediates.

1. catechol:oxygen oxidoreductase (rxn00043): O2 + 2 Catechol => 2 H2O + 2 1,2-Benzoquinone. EC 1.10.3.1, 1.14.18.1

Classes: Aromatic Compound Biosynthesis